chicoric acid
Rattus norvegicus, Comparative Toxicogenomics Database, MeSH C100435

Chicoric acid results in increased phosphorylation of protein:
- Acaca (PMID 24244361)

Chicoric acid results in increased activity of protein:
- Cs (PMID 24244361)

Chicoric acid results in increased expression of mRNA:
- Ppargc1a (PMID 24244361)

Chicoric acid results in increased expression of protein:
- Sod2 (PMID 24244361)

Interactions in context:
- chicoric acid inhibits the reaction [INS1 protein results in increased phosphorylation of AKT1 protein] (PMID 24244361)
- chicoric acid inhibits the reaction [INS1 protein results in increased phosphorylation of MTOR protein] (PMID 24244361)

Effects on cell and tissue processes:
- chicoric acid results in increased glutathione peroxidase activity, in Muscle, Skeletal, Myoblasts, Cell Line (PMID 24244361)
- chicoric acid inhibits the reaction [Glucose results in increased reactive oxygen species biosynthetic process], in Muscle, Skeletal, Myoblasts, Cell Line (PMID 24244361)
- chicoric acid inhibits the reaction [Palmitates results in increased reactive oxygen species biosynthetic process], in Muscle, Skeletal, Myoblasts, Cell Line (PMID 24244361)
- chicoric acid results in decreased reactive oxygen species biosynthetic process, in Muscle, Skeletal, Myoblasts, Cell Line (PMID 24244361)
- chicoric acid results in increased succinate dehydrogenase (ubiquinone) activity, in Muscle, Skeletal, Myoblasts, Cell Line, Mitochondria (PMID 24244361)
- chicoric acid results in increased superoxide dismutase activity, in Muscle, Skeletal, Myoblasts, Cell Line (PMID 24244361)
